Selenoamino acid metabolism in an organism that the file does not name
Subsystem of OptFlux repository model iCM925, a genome-scale metabolic model of an organism that the file does not name. It holds 3 reactions and 6 genes.

reaction | equation | compartment | EC | gene rule | PMID
ASAL2 | acser + seln → ac + selcys | cytoplasm | - | Cbei_0577 or Cbei_4356 | -
SELADT: Selenate adenylyltransferase | atp + h + sel ⇌ adsel + ppi | cytoplasm | 2.7.7.4 | Cbei_4186 or Cbei_4187 | -
SELMETAT: Selenomethionine adenosyltransferase | atp + h2o + selmeth → pi + ppi + seasmet | cytoplasm | 2.5.1.6 | Cbei_0428 or Cbei_4050 | -